MNXR120913: reaction in the MetaNetX namespace

Reaction: diphosphate + 12-ethyl-8-propylbacteriochlorophyll d + H(+) = (2E,6E)-farnesyl diphosphate + 12-Ethyl-8-propylbacteriochlorophyllide d
Mass and charge balanced.
Compounds:
- diphosphate (MNXM11; chebi:33019), HO7P2, charge -3, SMILES [H]OP(=O)([O-])OP(=O)([O-])[O-]
- 12-ethyl-8-propylbacteriochlorophyll d (MNXM165527; metacycM:CPD-18852), C50H61MgN4O4, charge -1, SMILES CCCC1=C(C)C2=CC3=C(C(C)O)C(C)=C4C=C5[C@@H](C)[C@H](CCC(=O)OC/C=C(\C)CC/C=C(\C)CCC=C(C)C)C6=N5~[Mg]5(N43)N3C(=CC1=N2~5)C(CC)=C1C(=O)[CH-]C6=C13
- H(+) (MNXM1; mnx:PROTON), H, charge 1, SMILES [H+]
- (2E,6E)-farnesyl diphosphate (MNXM1363833; chebi:175763), C15H25O7P2, charge -3, SMILES CC(C)=CCC/C(C)=C/CC/C(C)=C/COP(=O)([O-])OP(=O)([O-])[O-]
- 12-Ethyl-8-propylbacteriochlorophyllide d (MNXM163109; keggC:C21433), C35H38MgN4O4, charge 0, SMILES CCCC1=C(C)/C2=C/C3=C(C(C)O)C(C)=C4/C=C5\N=C(C6=C7C(=C(CC)/C(=C/C1=N2)N7[Mg]N43)C(=O)C6)[C@@H](CCC(=O)O)[C@@H]5C
EC numbers: 2.5.1.bl

The same reaction in each source database:
- MetaCyc RXN-17439: 12-ethyl-8-propylbacteriochlorophyllide d + (2E,6E)-farnesyl diphosphate + H+ => 12-ethyl-8-propylbacteriochlorophyll d + diphosphate
